EC 1.14.14.163: (S)-1-hydroxy-N-methylcanadine 13-hydroxylase (BRENDA)
MetaCyc pathways: noscapine biosynthesis

Protein:
- CYP82X2 (I3PLR0); Papaver somniferum [Dang 2015, Li 2016, Li 2018]

Natural substrates and products:
- (S)-1-hydroxy-N-methylcanadine + [reduced NADPH-hemoprotein reductase] + O2 -> (13S,14R)-1,13-dihydroxy-N-methylcanadine + [oxidized NADPH-hemoprotein reductase] + H2O (the enzyme participates in the biosynthesis of the isoquinoline alkaloid noscapine); Papaver somniferum [Dang 2015, Li 2016, Li 2018]

Substrates and products:
- (S)-1-hydroxy-N-methylcanadine + [reduced NADPH-hemoprotein reductase] + O2 -> (13S,14R)-1,13-dihydroxy-N-methylcanadine + [oxidized NADPH-hemoprotein reductase] + H2O; Papaver somniferum [Li 2018]
- (S)-1-hydroxy-N-methylcanadine + [reduced NADPH-hemoprotein reductase] + O2 -> (13S,14R)-1,13-dihydroxy-N-methylcanadine + [oxidized NADPH-hemoprotein reductase] + H2O (the enzyme shows strict substrate specificity); Papaver somniferum [Dang 2015, Li 2016]

KM:
- 0.0178 mM for (S)-1-hydroxy-N-methylcanadine (pH 7.5, 30°C); Papaver somniferum [Dang 2015]

Function:
- malfunction (CYP719A21, CYP82X1 and CXE1 showed reduced transcript levels in CYP82X2-silenced plants); Papaver somniferum [Dang 2015]
- metabolism (the enzyme participates in the biosynthesis of the isoquinoline alkaloid noscapine); Papaver somniferum [Dang 2015, Li 2016, Li 2018]

Source tissue:
- stem; Papaver somniferum [Dang 2015]

pH optimum:
- 7.5 (assay at); Papaver somniferum [Dang 2015]

Temperature optimum:
- 30 °C (assay at); Papaver somniferum [Dang 2015]

Cloning:
- expression in Saccharomyces cerevisiae. Owing to difficulties with heterologous expression in yeast, CYP82X2 is synthesized with the first 60 N-terminal amino acids replaced with the first 43 N-terminal amino acids from the lettuce cytochrome P450 germacrene A oxidase; Papaver somniferum [Dang 2015]
- expression in Saccharomyces cerevisiae. Reconstitution of the noscapine gene cluster in Saccharomyces cerevisiae to achieve the microbial production of noscapine and related pathway intermediates; Papaver somniferum [Li 2016]

Application:
- synthesis (de novo production of noscapine in Saccharomyces cerevisiae, through the reconstruction of a biosynthetic pathway comprising over 30 enzymes from plants, bacteria, mammals, and yeast itself, including 7 plant endoplasmic reticulum (ER)-localized enzymes. Optimization directed to tuning expression of pathway enzymes, host endogenous metabolic pathways, and fermentation conditions led to an over 18,000-fold improvement from initial noscapine titers to 2.2 mg/l); Papaver somniferum [Li 2018]
- synthesis (reconstitution of the noscapine gene cluster in Saccharomyces cerevisiae to achieve the microbial production of noscapine and related pathway intermediates); Papaver somniferum [Li 2016]

Names used:
- 1-hydroxy-N-methylcanadine 13-hydroxylase; Papaver somniferum [Li 2018]
- CYP82X2; Papaver somniferum [Dang 2015, Li 2016, Li 2018]

References:
[Dang 2015] Dang, T.; Chen, X.; Facchini, P. Acetylation serves as a protective group in noscapine biosynthesis in opium poppy (2015), Nat. Chem. Biol., 11, 104-106 .
[Li 2016] Li, Y.; Smolke, C. Engineering biosynthesis of the anticancer alkaloid noscapine in yeast (2016), Nat. Commun., 7, 12137 .
[Li 2018] Li, Y.; Li, S.; Thodey, K.; Trenchard, I.; Cravens, A.; Smolke, C. Complete biosynthesis of noscapine and halogenated alkaloids in yeast (2018), Proc. Natl. Acad. Sci. USA, 115, E3922-E3931 .